Reactions with no subsystem in Clostridium ljungdahlii (part 4 of 4)
Subsystem of Liu2019 - Clostridium ljungdahlii metabolism model (BioModels MODEL2204200003), a genome-scale metabolic model of Clostridium ljungdahlii. It holds 620 reactions and 515 genes.

465. 3-oxoacyl-[acyl-carrier-protein] reductase (n-C12:1) (3OAR121), EC 1.1.1.100
   3-oxo-cis-dodec-5-enoyl-[acyl-carrier protein] + H+ + NADPH -> (R)-3-hydroxy-cis-dodec-5-enoyl-[acyl-carrier protein] + NADP+  (cytosol)
   Genes: CLJU_c34940 or CLJU_c42160

466. 3-hydroxyacyl-[acyl-carrier-protein] dehydratase (n-C12:1) (3HAD121), EC 4.2.1.61
   (R)-3-hydroxy-cis-dodec-5-enoyl-[acyl-carrier protein] -> H2O + trans-3-cis-5-dodecenoyl-[acyl-carrier protein]  (cytosol)
   Genes: CLJU_c42130

467. enoyl-[acyl-carrier-protein] reductase (NADH) (n-C12:1) (EAR121x), EC 1.3.1.9
   H+ + NADH + trans-3-cis-5-dodecenoyl-[acyl-carrier protein] -> cis-dodec-5-enoyl-[acyl-carrier protein] (n-C12:1) + NAD+  (cytosol)
   Genes: CLJU_c42180

468. 3-oxoacyl-[acyl-carrier-protein] synthase (n-C14:1) (3OAS141), EC 2.3.1.41
   cis-dodec-5-enoyl-[acyl-carrier protein] (n-C12:1) + H+ + Malonyl-[acyl-carrier protein] -> 3-oxo-cis-myristol-7-eoyl-[acyl-carrier protein] + acyl carrier protein + CO2  (cytosol)
   Genes: CLJU_c42150

469. 3-oxoacyl-[acyl-carrier-protein] reductase (n-C14:1) (3OAR141), EC 1.1.1.100
   3-oxo-cis-myristol-7-eoyl-[acyl-carrier protein] + H+ + NADPH -> (R)-3-hydroxy-cis-myristol-7-eoyl-[acyl-carrier protein] + NADP+  (cytosol)
   Genes: CLJU_c34940 or CLJU_c42160

470. 3-hydroxyacyl-[acyl-carrier-protein] dehydratase (n-C14:1) (3HAD141), EC 4.2.1.61
   (R)-3-hydroxy-cis-myristol-7-eoyl-[acyl-carrier protein] -> H2O + trans-3-cis-7-myristoleoyl-[acyl-carrier protein]  (cytosol)
   Genes: CLJU_c42130

471. enoyl-[acyl-carrier-protein] reductase (NADH) (n-C14:1) (EAR141x), EC 1.3.1.9
   H+ + NADH + trans-3-cis-7-myristoleoyl-[acyl-carrier protein] -> NAD+ + cis-tetradec-7-enoyl-[acyl-carrier protein] (n-C14:1)  (cytosol)
   Genes: CLJU_c42180

472. 3-oxoacyl-[acyl-carrier-protein] synthase (n-C16:1) (3OAS161), EC 2.3.1.41
   H+ + Malonyl-[acyl-carrier protein] + cis-tetradec-7-enoyl-[acyl-carrier protein] (n-C14:1) -> 3-oxo-cis-palm-9-eoyl-[acyl-carrier protein] + acyl carrier protein + CO2  (cytosol)
   Genes: CLJU_c42150

473. 3-oxoacyl-[acyl-carrier-protein] reductase (n-C16:1) (3OAR161), EC 1.1.1.100
   3-oxo-cis-palm-9-eoyl-[acyl-carrier protein] + H+ + NADPH -> (R)-3-hydroxy-cis-palm-9-eoyl-[acyl-carrier protein] + NADP+  (cytosol)
   Genes: CLJU_c42160 or CLJU_c34940

474. 3-hydroxyacyl-[acyl-carrier-protein] dehydratase (n-C16:1) (3HAD161), EC 4.2.1.61
   (R)-3-hydroxy-cis-palm-9-eoyl-[acyl-carrier protein] -> H2O + trans-3-cis-9-palmitoleoyl-[acyl-carrier protein]  (cytosol)
   Genes: CLJU_c42130

475. enoyl-[acyl-carrier-protein] reductase (NADH) (n-C16:1) (EAR161x), EC 1.3.1.9
   H+ + NADH + trans-3-cis-9-palmitoleoyl-[acyl-carrier protein] -> cis-hexadec-9-enoyl-[acyl-carrier protein] (n-C16:1) + NAD+  (cytosol)
   Genes: CLJU_c42180

476. 3-oxoacyl-[acyl-carrier-protein] synthase (n-C18:1) (3OAS181), EC 2.3.1.179
   H+ + cis-hexadec-9-enoyl-[acyl-carrier protein] (n-C16:1) + Malonyl-[acyl-carrier protein] -> 3-oxo-cis-vacc-11-enoyl-[acyl-carrier protein] + acyl carrier protein + CO2  (cytosol)
   Genes: CLJU_c42150

477. 3-oxoacyl-[acyl-carrier-protein] reductase (n-C18:1) (3OAR181), EC 1.1.1.100
   3-oxo-cis-vacc-11-enoyl-[acyl-carrier protein] + H+ + NADPH -> (R)-3-hydroxy-cis-vacc-11-enoyl-[acyl-carrier protein] + NADP+  (cytosol)
   Genes: CLJU_c42160 or CLJU_c34940

478. 3-hydroxyacyl-[acyl-carrier-protein] dehydratase (n-C18:1) (3HAD181), EC 4.2.1.61
   (R)-3-hydroxy-cis-vacc-11-enoyl-[acyl-carrier protein] -> H2O + trans-3-cis-11-vacceoyl-[acyl-carrier protein]  (cytosol)
   Genes: CLJU_c42130

479. enoyl-[acyl-carrier-protein] reductase (NADH) (n-C18:1) (EAR181x), EC 1.3.1.9
   H+ + NADH + trans-3-cis-11-vacceoyl-[acyl-carrier protein] -> NAD+ + cis-octadec-11-enoyl-[acyl-carrier protein] (n-C18:1)  (cytosol)
   Genes: CLJU_c42180

480. 1-octadec-7-enoyl-sn-glycerol 3-phosphate O-acyltransferase (n-C18:1) (AGPAT181), EC 2.3.1.51
   1-octadec-11-enoyl-sn-glycerol 3-phosphate + cis-octadec-11-enoyl-[acyl-carrier protein] (n-C18:1) -> acyl carrier protein + 1,2-dioctadec-11-enoyl-sn-glycerol 3-phosphate  (cytosol)
   Genes: CLJU_c06600 or CLJU_c39280

481. glycerol-3-phosphate acyltransferase (C18:1) (G3PAT181), EC 2.3.1.15
   Glycerol 3-phosphate + cis-octadec-11-enoyl-[acyl-carrier protein] (n-C18:1) -> 1-octadec-11-enoyl-sn-glycerol 3-phosphate + acyl carrier protein  (cytosol)
   Genes: CLJU_c12810

482. 1-hexadec-7-enoyl-sn-glycerol 3-phosphate O-acyltransferase (n-C16:1) (AGPAT161), EC 2.3.1.51
   1-hexadec-9-enoyl-sn-glycerol 3-phosphate + cis-hexadec-9-enoyl-[acyl-carrier protein] (n-C16:1) -> acyl carrier protein + 1,2-dihexadec-9-enoyl-sn-glycerol 3-phosphate  (cytosol)
   Genes: CLJU_c06600 or CLJU_c39280

483. glycerol-3-phosphate acyltransferase (C16:1) (G3PAT161), EC 2.3.1.15
   Glycerol 3-phosphate + cis-hexadec-9-enoyl-[acyl-carrier protein] (n-C16:1) -> 1-hexadec-9-enoyl-sn-glycerol 3-phosphate + acyl carrier protein  (cytosol)
   Genes: CLJU_c12810

484. Adenosine deaminase (ADA), EC 3.5.4.4
   Adenosine + H2O + H+ -> Inosine + Ammonium  (cytosol)
   Genes: CLJU_c28280

485. adenylate kinase (ADK1), EC 2.7.4.3
   AMP + ATP <-> 2 ADP  (cytosol)
   Genes: CLJU_c40830

486. ADPribose diphosphatase (ADPRDP), EC 3.6.1.13
   ADPribose + H2O -> AMP + 2 H+ + alpha-D-Ribose 5-phosphate  (cytosol)
   Genes: CLJU_c11240

487. alcohol dehydrogenase (butanol) (ALCD4), EC 1.1.1, 1.1.1.-
   butanol + NAD+ -> Butanal + H+ + NADH  (cytosol)
   Genes: CLJU_c16520 or CLJU_c16510 Closed in the default model.

488. alcohol dehydrogenase (butanol) NADP depnedent (ALCD4y), EC 1.1.1, 1.1.1.-, 1.1.1.1
   butanol + NADP+ -> Butanal + H+ + NADPH  (cytosol)
   Genes: CLJU_c24880 or CLJU_c39950

489. allantoinase (ALLTN), EC 3.5.2.5
   Allantoin + H2O -> Allantoate + H+  (cytosol)
   Genes: CLJU_c15340 or CLJU_c15330

490. N-acetylmuramoyl-L-alanine amidase (AMAA), EC 3.5.1.28
   N-Acetyl-D-muramoyl-L-alanine + H2O -> N-Acetyl-D-muramoate + L-Alanine  (cytosol)
   Genes: CLJU_c04820 or CLJU_c31080 or CLJU_c01880 or CLJU_c40480

491. alanine racemase (ALAR), EC 5.1.1.1
   L-Alanine <-> D-Alanine  (cytosol)
   Genes: CLJU_c32120 or CLJU_c40390 or CLJU_c12010

492. D-alanine-D-alanine ligase (reversible) (ALAALAr), EC 6.3.2.4
   2 D-Alanine + ATP <-> ADP + D-Alanyl-D-alanine + H+ + Phosphate  (cytosol)
   Genes: CLJU_c32110

493. arabinose reductase (ARABR), EC 1.1.1.2, 1.1.1.21
   L-Arabinose + H+ + NADPH -> L-Arabinitol + NADP+  (cytosol)
   Genes: CLJU_c17820

494. L-arabinose isomerase (ARAI), EC 5.3.1.4, 5.3.1.5
   L-Arabinose <-> L-Ribulose  (cytosol)
   Genes: CLJU_c01200

495. L-ribulokinase (L-ribulose) (RBK_L1), EC 2.7.1.16
   ATP + L-Ribulose -> ADP + H+ + L-Ribulose 5-phosphate  (cytosol)
   Genes: CLJU_c01220

496. Aspartate racemase (ASPR), EC 5.1.1.13
   D-Aspartate <-> L-Aspartate  (cytosol)
   Genes: CLJU_c29440

497. aspartate 1-decarboxylase (ASP1DC), EC 4.1.1.11, 4.1.1.15
   L-Aspartate + H+ -> beta-Alanine + CO2  (cytosol)

498. aspartate 4-decarboxylase (ASP4DC), EC 4.1.1.12
   L-Aspartate + H+ -> L-Alanine + CO2  (cytosol)
   Genes: CLJU_c33270

499. aspartate kinase (ASPK), EC 2.7.2.4
   L-Aspartate + ATP <-> 4-Phospho-L-aspartate + ADP  (cytosol)
   Genes: CLJU_c32890 or CLJU_c38320

500. aspartate-semialdehyde dehydrogenase (ASAD), EC 1.2.1.11
   L-Aspartate 4-semialdehyde + NADP+ + Phosphate <-> 4-Phospho-L-aspartate + H+ + NADPH  (cytosol)
   Genes: CLJU_c34570

501. L-aspartate oxidase (ASPO2), EC 1.4.1.21
   L-Aspartate + NAD+ -> 2 H+ + Iminoaspartate + NADH  (cytosol)
   Genes: CLJU_c24420

502. L-aspartate oxidase (ASPO2y), EC 1.4.1.21
   L-Aspartate + NADP+ -> 2 H+ + Iminoaspartate + NADPH  (cytosol)
   Genes: CLJU_c24420

503. L-aspartase (ASPT), EC 4.3.1.1
   L-Aspartate -> Fumarate + Ammonium  (cytosol)
   Genes: CLJU_c04170 or CLJU_c42370

504. ATP maintenance requirement (ATPM), EC 3.6.1.15, 3.6.1.3, 3.6.1.5
   ATP + H2O -> ADP + H+ + Phosphate  (cytosol)

505. biotin-[acetyl-CoA-carboxylase] ligase (BACCL), EC 6.2.1.11, 6.3.4.10, 6.3.4.11
   ATP + Biotin + H+ -> Biotinyl-5'-AMP + Diphosphate  (cytosol)
   Genes: CLJU_c26660

506. butyrate kinase (BUTKr), EC 2.7.2.7
   ATP + Butyrate (n-C4:0) -> ADP + Butanoyl phosphate  (cytosol) Closed in the default model.

507. Cytosine deaminase (CSND), EC 3.5.4.1
   Cytosine + H2O + H+ -> Ammonium + Uracil  (cytosol)
   Genes: CLJU_c19230

508. L-cysteine sulfinic acid desulfurase (CYSSADS), EC 4.1.1.12, 4.4.1.1
   3-Sulfino-L-alanine + 2 H+ -> L-Alanine + sulfur dioxide  (cytosol)
   Genes: CLJU_c33270

509. cytidylate kinase (CMP) (CYTK1), EC 2.7.4.14, 2.7.4.25
   ATP + CMP <-> ADP + CDP  (cytosol)
   Genes: CLJU_c21330

510. Deoxyadenosine deaminase (DADA), EC 3.5.4.4
   Deoxyadenosine + H2O + H+ -> Deoxyinosine + Ammonium  (cytosol)
   Genes: CLJU_c28280

511. diacylglycerol kinase (n-C12:0) (DAGK120)
   1,2-Diacyl-sn-glycerol (didodecanoyl, n-C12:0) + ATP -> ADP + H+ + 1,2-didodecanoyl-sn-glycerol 3-phosphate  (cytosol)
   Genes: CLJU_c08090

512. diacylglycerol kinase (n-C14:0) (DAGK140)
   1,2-Diacyl-sn-glycerol (ditetradecanoyl, n-C14:0) + ATP -> ADP + H+ + 1,2-ditetradecanoyl-sn-glycerol 3-phosphate  (cytosol)
   Genes: CLJU_c08090

513. diacylglycerol kinase (n-C16:0) (DAGK160), EC 2.7.1.107
   1,2-Diacyl-sn-glycerol (dihexadecanoyl, n-C16:0) + ATP -> ADP + H+ + 1,2-dihexadecanoyl-sn-glycerol 3-phosphate  (cytosol)
   Genes: CLJU_c08090

514. diacylglycerol kinase (n-C16:1) (DAGK161)
   1,2-Diacyl-sn-glycerol (dihexadec-9-enoyl, n-C16:1) + ATP -> ADP + H+ + 1,2-dihexadec-9-enoyl-sn-glycerol 3-phosphate  (cytosol)
   Genes: CLJU_c08090

515. diacylglycerol kinase (n-C18:0) (DAGK180)
   1,2-Diacyl-sn-glycerol (dioctadecanoyl, n-C18:0) + ATP -> ADP + H+ + 1,2-dioctadecanoyl-sn-glycerol 3-phosphate  (cytosol)
   Genes: CLJU_c08090

516. diacylglycerol kinase (n-C18:1) (DAGK181)
   1,2-Diacyl-sn-glycerol (dioctadec-11-enoyl, n-C18:1) + ATP -> ADP + H+ + 1,2-dioctadec-11-enoyl-sn-glycerol 3-phosphate  (cytosol)
   Genes: CLJU_c08090

517. deoxycytidine deaminase (DCYTD), EC 3.5.4.5
   Deoxycytidine + H2O + H+ -> Deoxyuridine + Ammonium  (cytosol)
   Genes: CLJU_c18120

518. dihydroxy-acid dehydratase (2,3-dihydroxy-3-methylbutanoate) (DHAD1), EC 4.2.1.9
   (R)-2,3-Dihydroxy-3-methylbutanoate -> 3-Methyl-2-oxobutanoate + H2O  (cytosol)
   Genes: CLJU_c20410

519. dihydroneopterin aldolase (DHNPA3)
   Dihydroneopterin -> 2-Amino-4-hydroxy-6-hydroxymethyl-7,8-dihydropteridine + Glycolaldehyde  (cytosol)
   Genes: CLJU_c06370

520. 2-amino-4-hydroxy-6-hydroxymethyldihydropteridine diphosphokinase (HPPK)
   2-Amino-4-hydroxy-6-hydroxymethyl-7,8-dihydropteridine + ATP -> 2-Amino-4-hydroxy-6-hydroxymethyl-7,8-dihydropteridine diphosphate + AMP + H+  (cytosol)
   Genes: CLJU_c06370

521. 2-dehydro-3-deoxy-phosphogluconate aldolase (EDA), EC 4.1.2.14, 4.1.2.55
   2-Dehydro-3-deoxy-D-gluconate 6-phosphate -> Glyceraldehyde 3-phosphate + Pyruvate  (cytosol)
   Genes: CLJU_c11630 or CLJU_c13610

522. fatty-acid--CoA ligase (tetradecanoate) (FACOAL140)
   ATP + CoA + tetradecanoate (n-C14:0) <-> AMP + Diphosphate + Tetradecanoyl-CoA (n-C14:0CoA)  (cytosol)
   Genes: CLJU_c39390

523. fatty-acid--CoA ligase (hexadecanoate) (FACOAL160), EC 6.2.1.3
   ATP + CoA + Hexadecanoate (n-C16:0) <-> AMP + Palmitoyl-CoA (n-C16:0CoA) + Diphosphate  (cytosol)
   Genes: CLJU_c39390

524. fatty-acid--CoA ligase (octadecanoate) (FACOAL180), EC 6.2.1.3
   ATP + CoA + octadecanoate (n-C18:0) <-> AMP + Diphosphate + Stearoyl-CoA (n-C18:0CoA)  (cytosol)
   Genes: CLJU_c39390

525. folate reductase (FOLR2), EC 1.5.1.3
   Folate + NADPH -> 7,8-Dihydrofolate + NADP+  (cytosol)
   Genes: CLJU_c24490

526. fructose-1-phosphate kinase (FRUK), EC 2.7.1.56
   ATP + D-Fructose 1-phosphate -> ADP + D-Fructose 1,6-bisphosphate + H+  (cytosol)
   Genes: CLJU_c20600

527. galactarate dehydratase (GALCTD), EC 4.2.1.42
   D-Galactarate -> 5-Dehydro-4-deoxy-D-glucarate + H2O  (cytosol)
   Genes: CLJU_c28100

528. glucarate dehydratase (GLCRD), EC 4.2.1.40
   D-Glucarate -> 5-Dehydro-4-deoxy-D-glucarate + H2O  (cytosol)
   Genes: CLJU_c28170 or CLJU_c28130

529. gluconokinase (GNK), EC 2.7.1.12
   ATP + D-Gluconate -> 6-Phospho-D-gluconate + ADP + H+  (cytosol)
   Genes: CLJU_c11610

530. phosphogluconate dehydrogenase (GND), EC 1.1.1.351, 1.1.1.44
   6-Phospho-D-gluconate + NADP+ -> CO2 + NADPH + D-Ribulose 5-phosphate  (cytosol)
   Genes: CLJU_c11590

531. Glycerophosphodiester phosphodiesterase (Glycerophosphocholine) (GPDDA1), EC 3.1.4.2, 3.1.4.46
   sn-Glycero-3-phosphocholine + H2O -> Choline + Glycerol 3-phosphate + H+  (cytosol)
   Genes: CLJU_c21800

532. Glycerophosphodiester phosphodiesterase (Glycerophosphoethanolamine) (GPDDA2), EC 3.1.4.2, 3.1.4.46
   sn-Glycero-3-phosphoethanolamine + H2O -> Ethanolamine + Glycerol 3-phosphate + H+  (cytosol)
   Genes: CLJU_c21800

533. Glycerophosphodiester phosphodiesterase (Glycerophosphoglycerol) (GPDDA4), EC 3.1.4.46
   Glycerophosphoglycerol + H2O -> Glycerol 3-phosphate + Glycerol + H+  (cytosol)
   Genes: CLJU_c21800

534. GTP cyclohydrolase I (GTPCI), EC 3.5.4.16
   GTP + H2O -> 2-Amino-4-hydroxy-6-(erythro-1,2,3-trihydroxypropyl)dihydropteridine triphosphate + Formate + H+  (cytosol)
   Genes: CLJU_c06350

535. GTP cyclohydrolase II (GTPCII)
   GTP + 3 H2O -> 2,5-Diamino-6-hydroxy-4-(5'-phosphoribosylamino)-pyrimidine + Formate + 2 H+ + Diphosphate  (cytosol)
   Genes: CLJU_c22070

536. diaminohydroxyphosphoribosylaminopyrimidine deaminase (DHPPDA)
   2,5-Diamino-6-hydroxy-4-(5'-phosphoribosylamino)-pyrimidine + H2O + H+ -> 5-Amino-6-(5'-phosphoribosylamino)uracil + Ammonium  (cytosol)
   Genes: CLJU_c22090

537. 5-amino-6-(5-phosphoribosylamino)uracil reductase (APRAUR), EC 1.1.1.193
   5-Amino-6-(5'-phosphoribosylamino)uracil + H+ + NADPH -> 5-Amino-6-(5'-phosphoribitylamino)uracil + NADP+  (cytosol)
   Genes: CLJU_c22090

538. GTP diphosphokinase (GTPDPK), EC 2.7.6.5
   ATP + GTP -> AMP + Guanosine 3'-diphosphate 5'-triphosphate + H+  (cytosol)
   Genes: CLJU_c33710

539. HCO3 equilibration reaction (HCO3E), EC 4.2.1.1
   CO2 + H2O <-> H+ + Bicarbonate  (cytosol)

540. hexokinase (D-glucose:ATP) (HEX1), EC 2.7.1.1, 2.7.1.2
   ATP + D-Glucose -> ADP + D-Glucose 6-phosphate + H+  (cytosol)
   Genes: CLJU_c20810

541. phosphoglucomutase (PGMT), EC 5.4.2.2, 5.4.2.5, 5.4.2.8
   D-Glucose 1-phosphate <-> D-Glucose 6-phosphate  (cytosol)
   Genes: CLJU_c39120

542. homoserine dehydrogenase (NADPH) (HSDy), EC 1.1.1.3
   L-Homoserine + NADP+ <-> L-Aspartate 4-semialdehyde + H+ + NADPH  (cytosol)
   Genes: CLJU_c10090 or CLJU_c07150

543. homoserine kinase (HSK), EC 2.7.1.39
   ATP + L-Homoserine -> ADP + H+ + O-Phospho-L-homoserine  (cytosol)
   Genes: CLJU_c07160

544. threonine synthase (THRS), EC 4.2.3.1
   H2O + O-Phospho-L-homoserine -> Phosphate + L-Threonine  (cytosol)
   Genes: CLJU_c33180 or CLJU_c40360

545. L-threonine deaminase (THRD_L), EC 4.3.1.19
   L-Threonine -> 2-Oxobutanoate + Ammonium  (cytosol)
   Genes: CLJU_c15090

546. L threonine kinase (LTHRK), EC 2.7.1.177
   ATP + L-Threonine -> ADP + H+ + L-Threonine O-3-phosphate  (cytosol)

547. homoserine O-succinyltransferase (HSST), EC 2.3.1.46
   L-Homoserine + Succinyl-CoA -> CoA + O-Succinyl-L-homoserine  (cytosol)
   Genes: CLJU_c24330

548. Isoleucyl-tRNA synthetase (ILETRS), EC 6.1.1.5
   ATP + L-Isoleucine + tRNA(Ile) -> AMP + L-Isoleucyl-tRNA(Ile) + Diphosphate  (cytosol)
   Genes: CLJU_c01890

549. 3-isopropylmalate dehydrogenase (IPMD), EC 1.1.1.85
   3-Carboxy-2-hydroxy-4-methylpentanoate + NAD+ -> 3-Carboxy-4-methyl-2-oxopentanoate + H+ + NADH  (cytosol)
   Genes: CLJU_c39500 or CLJU_c09080

550. 2-Oxo-4-methyl-3-carboxypentanoate decarboxylation (OMCDC), EC 1.1.1.85
   3-Carboxy-4-methyl-2-oxopentanoate + H+ -> 4-Methyl-2-oxopentanoate + CO2  (cytosol)

551. 3-isopropylmalate dehydratase (IPPMIa), EC 4.2.1.33
   3-Carboxy-2-hydroxy-4-methylpentanoate <-> 2-Isopropylmaleate + H2O  (cytosol)
   Genes: CLJU_c09060 and CLJU_c09070

552. Leucyl-tRNA synthetase (LEUTRS), EC 6.1.1.4
   ATP + L-Leucine + tRNA(Leu) -> AMP + L-Leucyl-tRNA(Leu) + Diphosphate  (cytosol)
   Genes: CLJU_c02750

553. mannose-1-phosphate guanylyltransferase (GDP) (MAN1PT2), EC 2.7.7.22
   GDP + H+ + D-Mannose 1-phosphate -> GDP-D-mannose + Phosphate  (cytosol)
   Genes: CLJU_c05540 or CLJU_c05310 or CLJU_c01930

554. murein D,D-carboxypeptidase (murein5p3p) (periplasm) (MDDCP5ex), EC 3.4.16.4
   H2O + two linked disacharide pentapeptide and tripeptide murein units (uncrosslinked, middle of chain) -> D-Alanine + two linked disacharide tetrapeptide and tripeptide murein units (uncrosslinked, middle of chain)  (extracellular space)
   Genes: CLJU_c11270 or CLJU_c14360

555. murein polymerizing transglycosylase (MPTGex)
   2 Undecaprenyl-diphospho-N-acetylmuramoyl-(N-acetylglucosamine)-L-ala-D-glu-meso-2,6-diaminopimeloyl-D-ala-D-ala -> 2 H+ + two linked disacharide pentapeptide murein units (uncrosslinked, middle of chain) + 2 Undecaprenyl diphosphate  (extracellular space)
   Genes: CLJU_c33940

556. murein crosslinking transpeptidase 1A:(A2pm->D-ala) (periplasm) (MCTP1Aex)
   two linked disacharide pentapeptide murein units (uncrosslinked, middle of chain) -> D-Alanine + two disacharide linked murein units, pentapeptide crosslinked tetrapeptide (A2pm->D-ala) (middle of chain)  (extracellular space)
   Genes: CLJU_c07250 or CLJU_c33940

557. murein D,D-carboxypeptidase (murein5px4p) (periplasm) (MDDCP1ex), EC 3.4.16.4
   H2O + two disacharide linked murein units, pentapeptide crosslinked tetrapeptide (A2pm->D-ala) (middle of chain) -> D-Alanine + two disacharide linked murein units, tetrapeptide corsslinked tetrapeptide (A2pm->D-ala) (middle of chain)  (extracellular space)
   Genes: CLJU_c11270 or CLJU_c14360

558. murein crosslinking transpeptidase 1B:(A2pm->A2pm) (periplasm) (MCTP1Bex)
   two linked disacharide pentapeptide murein units (uncrosslinked, middle of chain) -> D-Alanyl-D-alanine + two disacharide linked murein units, pentapeptide corsslinked tripeptide (A2pm->A2pm) (middle of chain)  (extracellular space)
   Genes: CLJU_c33940

559. murein D,D-carboxypeptidase (murein5p5p) (periplasm) (MDDCP3ex), EC 3.4.16.4
   H2O + two linked disacharide pentapeptide murein units (uncrosslinked, middle of chain) -> D-Alanine + two linked disacharide pentapeptide and tetrapeptide murein units (uncrosslinked, middle of chain)  (extracellular space)
   Genes: CLJU_c11270 or CLJU_c14360

560. murein D,D-carboxypeptidase (murein5p4p) (periplasm) (MDDCP4ex), EC 3.4.16.4
   H2O + two linked disacharide pentapeptide and tetrapeptide murein units (uncrosslinked, middle of chain) -> D-Alanine + two linked disacharide tetrapeptide murein units (uncrosslinked, middle of chain)  (extracellular space)
   Genes: CLJU_c11270 or CLJU_c14360

561. murein polymerizing transglycosylase 2 (three linked units) (MPTG2ex)
   two linked disacharide pentapeptide murein units (uncrosslinked, middle of chain) + Undecaprenyl-diphospho-N-acetylmuramoyl-(N-acetylglucosamine)-L-ala-D-glu-meso-2,6-diaminopimeloyl-D-ala-D-ala -> H+ + three linked disacharide pentapeptide murein units (uncrosslinked, middle of chain) + Undecaprenyl diphosphate  (extracellular space)
   Genes: CLJU_c33940

562. murein crosslinking transpeptidase 1A:(A2pm->D-ala) (periplasm) (MCTP2Aex)
   three linked disacharide pentapeptide murein units (uncrosslinked, middle of chain) -> 2 D-Alanine + three disacharide linked murein units (pentapeptide crosslinked tetrapeptide (A2pm->D-ala) tetrapeptide corsslinked tetrapeptide (A2pm->D-ala)) (middle of chain)  (extracellular space)
   Genes: CLJU_c07250 or CLJU_c33940

563. murein D,D-carboxypeptidase (murein5px4px4p) (periplasm) (MDDCP2ex), EC 3.4.16.4
   H2O + three disacharide linked murein units (pentapeptide crosslinked tetrapeptide (A2pm->D-ala) tetrapeptide corsslinked tetrapeptide (A2pm->D-ala)) (middle of chain) -> D-Alanine + three disacharide linked murein units (tetrapeptide crosslinked tetrapeptide (A2pm->D-ala) & tetrapeptide corsslinked tetrapeptide (A2pm->D-ala)) (middle of chain)  (extracellular space)
   Genes: CLJU_c11270 or CLJU_c14360

564. undecaprenyl-diphosphatase (periplasm) (UDCPDPex)
   H2O + Undecaprenyl diphosphate -> H+ + Phosphate + Undecaprenyl phosphate  (extracellular space)
   Genes: CLJU_c15920 or CLJU_c06220

565. NAD kinase (NADK), EC 2.7.1.23
   ATP + NAD+ -> ADP + H+ + NADP+  (cytosol)
   Genes: CLJU_c11180

566. nucleoside-diphosphate kinase (ATP:GDP) (NDPK1), EC 2.7.4.6
   ATP + GDP <-> ADP + GTP  (cytosol)

567. nucleoside-diphosphate kinase (ATP:UDP) (NDPK2), EC 2.7.4.6
   ATP + UDP <-> ADP + UTP  (cytosol)

568. CTP synthase (NH3) (CTPS1), EC 6.3.4.2
   ATP + Ammonium + UTP -> ADP + CTP + 2 H+ + Phosphate  (cytosol)
   Genes: CLJU_c02200

569. UTP-glucose-1-phosphate uridylyltransferase (GALU)
   D-Glucose 1-phosphate + H+ + UTP <-> Diphosphate + UDPglucose  (cytosol)
   Genes: CLJU_c34190 or CLJU_c04510

570. UDPglucose 4-epimerase (UDPG4E), EC 5.1.3.2
   UDPglucose <-> UDPgalactose  (cytosol)
   Genes: CLJU_c21710

571. UDPgalactopyranose mutase (UDPGALM), EC 5.4.99.9
   UDPgalactose -> UDP-D-galacto-1,4-furanose  (cytosol)
   Genes: CLJU_c33530

572. UDPglucose 6-dehydrogenase (UDPGD), EC 1.1.1.22
   H2O + 2 NAD+ + UDPglucose -> 3 H+ + 2 NADH + UDP-D-glucuronate  (cytosol)
   Genes: CLJU_c34100

573. Nucleoside triphosphate pyrophosphorylase (utp) (NTPP8), EC 3.6.1.8, 3.6.1.9
   H2O + UTP -> H+ + Diphosphate + UMP  (cytosol)
   Genes: CLJU_c41680

574. N-Formyl-L-glutamate amidohydrolase (NFORGLUAH), EC 3.5.1.68
   N-Formyl-L-glutamate + H2O -> Formate + L-Glutamate + 2 H+  (cytosol)
   Genes: CLJU_c24450

575. Nucleoside triphosphate pyrophosphorylase (ditp) (NTPP10), EC 3.6.1.-, 3.6.1.66
   dITP + H2O -> dIMP + H+ + Diphosphate  (cytosol)
   Genes: CLJU_c41680

576. Nucleoside triphosphate pyrophosphorylase (gtp) (NTPP2), EC 3.6.1.-, 3.6.1.8, 3.6.1.9
   GTP + H2O -> GMP + H+ + Diphosphate  (cytosol)
   Genes: CLJU_c41680

577. Nucleoside triphosphate pyrophosphorylase (atp) (NTPP6), EC 3.6.1.8, 3.6.1.9
   ATP + H2O -> AMP + H+ + Diphosphate  (cytosol)
   Genes: CLJU_c41680

578. Nucleoside triphosphate pyrophosphorylase (itp) (NTPP9), EC 3.6.1.-, 3.6.1.8, 3.6.1.9
   H2O + ITP -> H+ + IMP + Diphosphate  (cytosol)
   Genes: CLJU_c41680

579. orotidine-5'-phosphate decarboxylase (OMPDC), EC 4.1.1.23
   H+ + Orotidine 5'-phosphate -> CO2 + UMP  (cytosol)
   Genes: CLJU_c35710

580. precorrin-6A reductase (PC6AR), EC 1.3.1.54
   H+ + NADPH + Precorrin 6A -> NADP+ + Precorrin 6B  (cytosol)
   Genes: CLJU_c31840

581. Phosphofructokinase (PFK_2), EC 2.7.1.11, 2.7.1.144, 2.7.1.56
   ATP + D-Tagatose 6-phosphate -> ADP + H+ + D-Tagatose 1,6-biphosphate  (cytosol)
   Genes: CLJU_c03250 or CLJU_c25790

582. phosphoglycerate mutase (PGM), EC 5.4.2.1, 5.4.2.11, 5.4.2.12
   D-Glycerate 2-phosphate <-> 3-Phospho-D-glycerate  (cytosol)
   Genes: CLJU_c39120

583. phosphoglycerate dehydrogenase (PGCD), EC 1.1.1.95
   3-Phospho-D-glycerate + NAD+ -> 3-Phosphohydroxypyruvate + H+ + NADH  (cytosol)
   Genes: CLJU_c32780 or CLJU_c00970 or CLJU_c03860 or CLJU_c11580 or CLJU_c11620 or CLJU_c30610

584. Phenylalanyl-tRNA synthetase (PHETRS), EC 6.1.1.20
   ATP + L-Phenylalanine + tRNA(Phe) -> AMP + L-Phenylalanyl-tRNA(Phe) + Diphosphate  (cytosol)
   Genes: CLJU_c34420

585. inorganic diphosphatase (PPA), EC 3.6.1.1
   H2O + Diphosphate -> H+ + 2 Phosphate  (cytosol)
   Genes: CLJU_c10470

586. pyridoxine kinase (PYDXNK), EC 2.7.1.35
   ATP + Pyridoxine -> ADP + H+ + Pyridoxine 5'-phosphate  (cytosol)

587. pyridoxine 5'-phosphate oxidase (anaerboic (PDX5PO2)
   NAD+ + Pyridoxine 5'-phosphate -> H+ + NADH + Pyridoxal 5'-phosphate  (cytosol)

588. riboflavin kinase (RBFK), EC 2.7.1.26
   ATP + Riboflavin -> ADP + FMN + H+  (cytosol)
   Genes: CLJU_c13190

589. FMN adenylyltransferase (FMNAT), EC 2.7.7.2
   ATP + FMN + H+ -> FAD + Diphosphate  (cytosol)
   Genes: CLJU_c13190

590. FMN reductase (FMNRx2), EC 1.5.1.-, 1.5.1.38, 1.5.1.39
   FMN + H+ + NADPH <-> fmnh2 + NADP+  (cytosol)

591. ribokinase (RBK), EC 2.7.1.15
   ATP + D-Ribose -> ADP + H+ + alpha-D-Ribose 5-phosphate  (cytosol)

592. L-rhamnose isomerase (RMI), EC 5.3.1.14
   L-Rhamnose <-> L-Rhamnulose  (cytosol)
   Genes: CLJU_c42600

593. rhamnulokinase (RMK), EC 2.7.1.5
   ATP + L-Rhamnulose -> ADP + H+ + L-Rhamnulose 1-phosphate  (cytosol)
   Genes: CLJU_c42610

594. Sulfate adenyltransferase (SADT2), EC 2.7.7.4
   ATP + GTP + H2O + Sulfate -> Adenosine 5'-phosphosulfate + GDP + Phosphate + Diphosphate  (cytosol)

595. succinyl-diaminopimelate desuccinylase (SDPDS), EC 3.5.1.18
   H2O + N-Succinyl-LL-2,6-diaminoheptanedioate -> LL-2,6-Diaminoheptanedioate + Succinate  (cytosol)
   Genes: CLJU_c17390

596. Selenophosphate synthase (SELNPS), EC 2.7.9.3
   ATP + H2O + Selenide -> AMP + Phosphate + Selenophosphate  (cytosol)
   Genes: CLJU_c07460 or CLJU_c27720

597. superoxide dismutase (SPODM), EC 1.15.1.1
   2 H+ + 2 Superoxide anion -> Hydrogen peroxide + O2  (cytosol)
   Genes: CLJU_c29780

598. thiamine kinase (TMK), EC 2.7.1.89
   ATP + Thiamin -> ADP + H+ + Thiamin monophosphate  (cytosol)
   Genes: CLJU_c01390

599. thiamine-phosphate kinase (TMPK), EC 2.7.4.16
   ATP + Thiamin monophosphate -> ADP + Thiamine diphosphate  (cytosol) Closed in the default model.

600. thiaminase (TMN), EC 3.5.99.2
   H2O + Thiamin -> 4-Amino-5-hydroxymethyl-2-methylpyrimidine + 4-Methyl-5-(2-hydroxyethyl)-thiazole + H+  (cytosol)
   Genes: CLJU_c25410

601. hydroxymethylpyrimidine kinase (ATP) (HMPK1), EC 2.7.1.49
   4-Amino-5-hydroxymethyl-2-methylpyrimidine + ATP -> 4-Amino-2-methyl-5-phosphomethylpyrimidine + ADP + H+  (cytosol)
   Genes: CLJU_c33040

602. phosphomethylpyrimidine kinase (PMPK), EC 2.7.4.7
   4-Amino-2-methyl-5-phosphomethylpyrimidine + ATP -> 2-Methyl-4-amino-5-hydroxymethylpyrimidine diphosphate + ADP  (cytosol)
   Genes: CLJU_c33040

603. thiamine-phosphate diphosphorylase (TMPPP), EC 2.5.1.3
   2-Methyl-4-amino-5-hydroxymethylpyrimidine diphosphate + 4-Methyl-5-(2-phosphoethyl)-thiazole + H+ -> Diphosphate + Thiamin monophosphate  (cytosol)
   Genes: CLJU_c13440 or CLJU_c33060

604. hydroxyethylthiazole kinase (HETZK), EC 2.7.1.50
   4-Methyl-5-(2-hydroxyethyl)-thiazole + ATP -> 4-Methyl-5-(2-phosphoethyl)-thiazole + ADP + H+  (cytosol)
   Genes: CLJU_c35060 or CLJU_c33050

605. tartronate semialdehyde reductase (TRSARr), EC 1.1.1, 1.1.1.60
   2-Hydroxy-3-oxopropanoate + H+ + NADH <-> (R)-Glycerate + NAD+  (cytosol)
   Genes: CLJU_c28090 or CLJU_c00680

606. glycerate kinase (GLYCK), EC 2.7.1.31
   ATP + (R)-Glycerate -> 3-Phospho-D-glycerate + ADP + H+  (cytosol)
   Genes: CLJU_c28110 or CLJU_c38380

607. Valyl-tRNA synthetase (VALTRS), EC 6.1.1.9
   ATP + tRNA(Val) + L-Valine -> AMP + Diphosphate + L-Valyl-tRNA(Val)  (cytosol)
   Genes: CLJU_c34690

608. xylose isomerase (XYLI1), EC 5.3.1.5
   D-Xylose <-> D-Xylulose  (cytosol)
   Genes: CLJU_c18240

609. xylulokinase (XYLK), EC 2.7.1.17
   ATP + D-Xylulose -> ADP + H+ + D-Xylulose 5-phosphate  (cytosol)
   Genes: CLJU_c11570 or CLJU_c18250

610. xylose isomerase (XYLI2), EC 5.3.1.5
   D-Glucose <-> D-Fructose  (cytosol)
   Genes: CLJU_c18240

611. Cyclic pyranopterin monophosphate synthase (CPMPS), EC 4.1.99.18
   GTP + H2O <-> cpmp + Diphosphate  (cytosol)

612. Molybdopterin synthase (MPTS)
   cpmp + Cu2+ <-> 5 H+ + mpt  (cytosol)

613. Molybdopterin adenylyltransferase (MPTAT), EC 2.7.7.75
   ATP + H+ + mpt <-> mptamp + Diphosphate  (cytosol)

614. Bis-molybdenum cofactor synthase (BMOCOS)
   moco + mptamp <-> AMP + bmoco + Cu2+  (cytosol)

615. BMOGDS
   bmoco + 2 GTP + 2 H+ <-> bmocogdp + 2 Diphosphate  (cytosol)

616. Molybdenum cofactor synthase (MOCOS)
   2 H+ + Molybdate + mptamp <-> AMP + Cu2+ + H2O + moco  (cytosol)

617. Molybdopterin guanine dinucleotide synthase (MOGDS)
   GTP + H+ + moco <-> mocogdp + Diphosphate  (cytosol)

618. Dihydoorotic acid dehydrogenase (DHORD_NAD), EC 1.3.1.14
   (S)-Dihydroorotate + NAD+ -> NADH + Orotate  (cytosol)

619. Lipoate-ATP adenylate transferase (LIPATPT), EC 2.7.7.63, 6.3.1.20
   ATP + lipoate <-> lipoamp + Diphosphate  (cytosol)

620. Thiamine diphosphokinase (TMDPK), EC 2.7.6.2
   ATP + Thiamin -> AMP + H+ + Thiamine diphosphate  (cytosol)